# BGN mutation
KEGG variant 633v1, Homo sapiens
Type: Loss of function
Gene: BGN  biglycan preproprotein

Variations:
mutations; OmimVar: 301870

Networks:
Cytoskeleton in muscle cells (nt06539)

Diseases:
Spondyloepimetaphyseal dysplasia (H02187)
Meester-Loeys syndrome (H02720)

References:
Meester JA et al. Loss-of-function mutations in the X-linked biglycan gene cause a severe syndromic form of thoracic aortic aneurysms and dissections. Genet Med 19:386-395 (2017) doi:10.1038/gim.2016.126
Cho SY et al. BGN Mutations in X-Linked Spondyloepimetaphyseal Dysplasia. Am J Hum Genet 98:1243-1248 (2016) doi:10.1016/j.ajhg.2016.04.004
Meester JAN et al. Expanding the clinical spectrum of biglycan-related Meester-Loeys syndrome. NPJ Genom Med 9:22 (2024) doi:10.1038/s41525-024-00413-z
